# C-terminal [mycofactocin precursor peptide]-glycyl-L-valyl-L-tyrosine L-tyrosine-carboxylyase
KEGG reaction R12724

Equation:
C-Terminal [mycofactocin precursor peptide]-glycyl-L-valyl-L-tyrosine + S-Adenosyl-L-methionine <=> C-Terminal [mycofactocin precursor peptide]-glycyl-L-valyl-4-[2-aminoethenyl]phenol + CO2 + 5'-Deoxyadenosine + L-Methionine

Compounds:
* CO2 (C00011, CO2)
* S-Adenosyl-L-methionine (C00019, C15H22N6O5S)
* L-Methionine (C00073, C5H11NO2S)
* 5'-Deoxyadenosine (C05198, C10H13N5O3)
* C-Terminal [mycofactocin precursor peptide]-glycyl-L-valyl-L-tyrosine (C22344)
* C-Terminal [mycofactocin precursor peptide]-glycyl-L-valyl-4-[2-aminoethenyl]phenol (C22345)

Enzymes:
* [mycofactocin precursor peptide]-tyrosine decarboxylase (EC 1.3.98.7)
